PIK3CA and KRAS mutations predict for response to everolimus therapy: now that’s RAD001
PIK3CA and KRAS mutations predict for response to everolimus therapy: now that’s RAD001             . Morassa Mohseni, et al. J Clin Invest. 2010 Aug 2;120(8):2655-2658. PMC2912204, F1

Receptor tyrosine kinases bind with ligand and initiate the signaling pathway via intermediate molecules (IRS). PI3K becomes activated, which results in phosphorylation of phosphatidylinositol 4,5-bisphosphate (PIP2) to phosphatidylinositol 3,4,5-trisphosphate (PIP3), a process that is reversed by PTEN. At the cell membrane, proteins with pleckstrin homology domains then become phosphorylated via PIP3 (phosphoinositide-dependent protein kinase–1 [PDK1] and AKT). PDK1 can also phosphorylate critical residues on AKT. The tumor suppressor complex of TSC1/TSC2 normally inhibits mTOR activation via Ras homolog enriched in brain (Rheb). Activated AKT prevents this inhibition, leading to activation of the mTOR/Raptor complex known as mTOR complex 1 (mTORC1). This complex can be inhibited by rapamycin and its analogs, including everolimus. Ultimately, mTORC1 leads to the activation of downstream proteins involved in the initiation of protein synthesis, resulting in cellular growth. Receptor tyrosine kinase activation also initiates MAPK pathway signaling, which leads to cell cycle progression and proliferation. MAPK pathway activation can also augment PI3K signaling. MEK, MAPK/ERK kinase.

Text mining of the figure suggests these Homo sapiens genes: PTEN, PDK1, TSC1, TSC2, RHEB, MTOR
